Hydrogen sulfide biosynthesis in Riftia pachyptila sulfur-oxidizing endosymbiont

Class: Sulfur metabolism

Sub-pathway: sulfite from sulfate
Step 1 of 3: Sulfate adenylyltransferase, gene sat, UniProt Q54506, EC 2.7.7.4
  sulfate + ATP + H(+) = adenosine 5'-phosphosulfate + diphosphate [RHEA:18133]
